Pathway: coenzyme A biosynthesis
Organism: Lactococcus lactis subsp. cremoris (strain MG1363)

Class: Cofactor biosynthesis

Sub-pathway: CoA from (R)-pantothenate
Step 1 of 5: Pantothenate kinase, gene coaA (llmg_1058), UniProt A2RK41, EC 2.7.1.33
  (R)-pantothenate + ATP = (R)-4'-phosphopantothenate + ADP + H(+) [RHEA:16373]
  Location: Cytoplasm
  Evidence for the pathway: by sequence model
Step 4 of 5: Phosphopantetheine adenylyltransferase, gene coaD (llmg_2443), UniProt A2RNW2, EC 2.7.7.3
  (R)-4'-phosphopantetheine + ATP + H(+) = 3'-dephospho-CoA + diphosphate [RHEA:19801]
  Cofactors: Mg(2+)
  Location: Cytoplasm
  Function: Reversibly transfers an adenylyl group from ATP to 4'-phosphopantetheine, yielding dephospho-CoA (dPCoA) and pyrophosphate.
  Evidence for the pathway: by sequence model
